Potassium channel blocking and opening drugs
KEGG reference pathway map07232
Class: Pathway map

Compounds:
Bretylium (C06855)
Pinacidil (C13729)
Clofilium (C13772)
E-4031 (C13776)
Azimilide (C13777)
Chromanol 293B (C13820)

References:
Kurachi Y and Yamada M. [Relationship between function and structure of ATP-sensitive K+ (KATP) channels]. Nippon Yakurigaku Zasshi 126:311-6 (2005) doi:10.1254/fpj.126.311
Sandhiya S and Dkhar SA. Potassium channels in health, disease & development of channel modulators. Indian J Med Res 129:223-32 (2009)
Riera AR et al. Relationship among amiodarone, new class III antiarrhythmics, miscellaneous agents and acquired long QT syndrome. Cardiol J 15:209-19 (2008)
Kodama I and et. al. [Guidelines for Drug Treatment of Arrhythmias (JCS 2009)] (In Japanese)
PubMed ids linked to this entry: 16394574, 18651412, 19491413
